Reaction: NADH (MNXM10) + 3-dehydrocarnitine (MNXM1637) + H(+) (MNXM1) = (R)-carnitine (MNXM1105737) + NAD(+) (MNXM8)
Mass and charge balanced.
Compounds:
- NADH (MNXM10; chebi:57945), C21H27N7O14P2, charge -2, SMILES NC(=O)C1=CN([C@@H]2O[C@H](COP(=O)([O-])OP(=O)([O-])OC[C@H]3O[C@@H](N4C=NC5=C4N=CN=C5N)[C@H](O)[C@@H]3O)[C@@H](O)[C@H]2O)C=CC1
- 3-dehydrocarnitine (MNXM1637; chebi:57885), C7H13NO3, charge 0, SMILES C[N+](C)(C)CC(=O)CC(=O)[O-]
- H(+) (MNXM1; mnx:PROTON), H, charge 1, SMILES [H+]
- (R)-carnitine (MNXM1105737; chebi:16347), C7H15NO3, charge 0, SMILES C[N+](C)(C)C[C@H](O)CC(=O)[O-]
- NAD(+) (MNXM8; chebi:57540), C21H26N7O14P2, charge -1, SMILES NC(=O)C1=CC=C[N+]([C@@H]2O[C@H](COP(=O)([O-])OP(=O)([O-])OC[C@H]3O[C@@H](N4C=NC5=C4N=CN=C5N)[C@H](O)[C@@H]3O)[C@@H](O)[C@H]2O)=C1

The same reaction in each source database:
- MetaCyc: NAD+ + L-carnitine <=> 3-dehydrocarnitine + NADH + H+
- Rhea: (R)-carnitine + NAD(+) = 3-dehydrocarnitine + NADH + H(+)
- SABIO-RK: NAD+ + L-Carnitine = NADH + H+ + 3-Dehydrocarnitine
- ModelSEED: NAD + Carnitine = NADH + H+ + 3-Dehydrocarnitine

Names: Carnitine:NAD+ 3-oxidoreductase; R02395; carnitine 3-dehydrogenase; carnitine:NAD+ 3-oxidoreductase
EC numbers: 1.1.1.108 (carnitine 3-dehydrogenase)
Source identifiers: MetaCyc CARNITINE-3-DEHYDROGENASE-RXN, Rhea 25330, SABIO-RK 1975, ModelSEED rxn01725, ModelSEED rxn15326
MetaNetX MNXR147647
